aminopeptidase O
KEGG ortholog K09606
Symbol: C9ORF3
EC: 3.4.11.-

## Diseases
  Primary dystonia (H00831)

## Functional classification
  KEGG Orthology (KO) > Brite Hierarchies > Protein families: metabolism > Peptidases and inhibitors
  Peptidases and inhibitors > Metallo peptidases > Family M1

## Genes in model organisms
  Homo sapiens (human): AOPEP
  Mus musculus (house mouse): Aopep
  Rattus norvegicus (rat): Aopep
  Danio rerio (zebrafish): aopep

## References
  Diaz-Perales A et al. Identification of human aminopeptidase O, a novel metalloprotease with structural similarity to aminopeptidase B and leukotriene A4 hydrolase. J Biol Chem 280:14310-7 (2005) doi:10.1074/jbc.M413222200
